uvaol
Homo sapiens, Comparative Toxicogenomics Database, MeSH C013330

Effects on cell and tissue processes:
- uvaol results in increased negative regulation of cell population proliferation, in Cell Line, Tumor (PMID 24566423)
